ErbB receptor signaling network
Source: NCI Pathway Interaction Database, through Pathway Commons. Organism: Homo sapiens.
Pathway Commons derived these pairs by rule from the database's reactions. Any PMIDs belong to those reactions, and may not test the pair.

Relations between its molecules:
Found in complexes with one another: AREG, EGFR, ERBB2, ERBB3 [PMID 10805725].
Found in complexes with one another: BTC, EGFR, ERBB2, ERBB4.
Found in complexes with one another: EGFR, ERBB2, ERBB3, EREG.
Found in complexes with one another: EGFR, ERBB2, ERBB3, NRG1.
Found in complexes with one another: EGF, EGFR, ERBB2, ERBB3.
Found in complexes with one another: EGFR, ERBB2, ERBB4, HBEGF.
Found in complexes with one another: ERBB2, ERBB3, NRG2.
Found in complexes with one another: EGFR, ERBB2, ERBB4, NRG4.
Found in complexes with one another: EGFR, ERBB2, ERBB3, TGFA.
Found in complexes with one another: ERBB2, HSP90AA1.
Found in complexes with one another: ERBB4, EREG.
Found in complexes with one another: ERBB4, NRG1.
Found in complexes with one another: ERBB4, NRG2.
Found in complexes with one another: ERBB4, NRG3.

Genes (15): AREG, BTC, EGF, EGFR, ERBB2, ERBB3, ERBB4, EREG, HBEGF, HSP90AA1, NRG1, NRG2, NRG3, NRG4, TGFA